EC 5.4.4.2: isochorismate synthase (BRENDA) (part 3 of 3)
Reaction: chorismate = isochorismate

Protein in Nicotiana benthamiana: A9LS51 (fragment) [Catinot 2008]
Substrates and products in Nicotiana benthamiana: Chorismate -> Isochorismate [Catinot 2008]; ICS enzyme is also required for salicylic acid biosynthesis [Catinot 2008]
Source tissue in Nicotiana benthamiana: leaf [Catinot 2008]
Names used in Nicotiana benthamiana: ICS [Catinot 2008]

Protein in Glycine max: studied in [Wildermuth 2001]
Natural substrates and products in Glycine max: Chorismate -> Isochorismate [Wildermuth 2001]
Names used in Glycine max: ICS [Wildermuth 2001]; isochorismate synthase [Wildermuth 2001]

Protein in Bacillus subtilis: duplicate isochorismate genes, menF and dhbC. Wild-type strain and mutants carrying deletions of menF or dhbC [Rowland 1996]
Natural substrates and products in Bacillus subtilis: Chorismate -> ? (two different isochorismate mutases, one is involved in the biosynthesis of the respiratory chain component menaquinone, MedF, and the other is involved in the synthesis of siderophore 2,3-dihydroxybenzoate, DhbC) [Rowland 1996]
Substrates and products in Bacillus subtilis: Chorismate -> Isochorismate [Rowland 1996]

Protein in Flavobacterium sp. K3-15: K3-15 [Schaaf 1993a, Schaaf 1993b]
Substrates and products in Flavobacterium sp. K3-15: Chorismate -> Isochorismate (r) [Schaaf 1993a]; Chorismate -> Isochorismate [Schaaf 1993b]

Protein in Galium uliginosum / Morinda lucida: studied in [Leduc 1991]
Substrates and products in Galium uliginosum / Morinda lucida: Chorismate -> Isochorismate [Leduc 1991]
Source tissue in Galium uliginosum / Morinda lucida: cell culture [Leduc 1991]

Protein in Flavobacterium sp. 238-7: studied in [Schaaf 1993b]
Substrates and products in Flavobacterium sp. 238-7: Chorismate -> Isochorismate [Schaaf 1993b]

Protein in Bacillus anthracis Ames: Q81QQ0 (gene dhbC) [Domagalski 2013]
Natural substrates and products in Bacillus anthracis Ames: Chorismate <=> Isochorismate [Domagalski 2013]

Protein in Arabidopsis thaliana Col-0: ICS1 (Q9S7H8) [Gawronski 2013, Wang 2015]
Natural substrates and products in Arabidopsis thaliana Col-0: Chorismate <=> Isochorismate [Gawronski 2013, Wang 2015]

Natural substrates and products in Mycobacterium tuberculosis ATCC 25618: Chorismate <=> Isochorismate [Svarcova 2015]
Substrates and products in Mycobacterium tuberculosis ATCC 25618: the bifunctional salicylate synthase converts chorismate into salicylate through a two-step reaction, exhibiting both isochorismate synthase (EC 5.4.4.2) and isochorismate lyase (EC 4.2.99.21) activities [Svarcova 2015]

Protein in no activity in Homo sapiens: studied in [Svarcova 2015]

References:
[Rowland 1996] Rowland, B.M.; Taber, H.W. Duplicate isochorismate synthase genes of Bacillus subtilis: regulation and involvement in the biosynthesis of menaquinone and 2,3-dihydroxybenzoate (1996), J. Bacteriol., 178, 854-861.
[Schaaf 1993a] Schaaf, P.M.M.; Heide, L.E.; Leistner, E.W.; Tani, Y.; El-Olemy, M.M. Immobilization of isochorismate hydroxymutase. Comparison of native versus immobilized enzyme (1993), J. Nat. Prod., 56, 1304-1312.
[Schaaf 1993b] Schaaf, P.M.; Heide, L.E.; Leistner, E.W.; Tani, Y.; Karas, M.; Deutzmann, R. Properties of isochorismate hydroxymutase from Flavobacterium K3-15 (1993), J. Nat. Prod., 56, 1294-1303.
[Leduc 1991] Leduc, C.; Ruhnau, P.; Leistner, E. Isochorismate hydroxymutase from Rubiaceae cell suspension culture (1991), Plant Cell Rep., 10, 334-337.
[Wildermuth 2001] Wildermuth, M.C.; Dewdney, J.; Wu, G.; Ausubel, F.M. Isochorismate synthase is required to synthesize salicylic acid for plant defence (2001), Nature, 414, 562-565.
[Catinot 2008] Catinot, J.; Buchala, A.; Abou-Mansour, E.; Metraux, J.P. Salicylic acid production in response to biotic and abiotic stress depends on isochorismate in Nicotiana benthamiana (2008), FEBS Lett., 582, 473-478.
[Domagalski 2013] Domagalski, M.J.; Tkaczuk, K.L.; Chruszcz, M.; Skarina, T.; Onopriyenko, O.; Cymborowski, M.; Grabowski, M.; Savchenko, A.; Minor, W. Structure of isochorismate synthase DhbC from Bacillus anthracis (2013), Acta Crystallogr. Sect. F, 69, 956-961.
[Gawronski 2013] Gawronski, P.; Gorecka, M.; Bederska, M.; Rusaczonek, A.; Slesak, I.; Kruk, J.; Karpinski, S. Isochorismate synthase 1 is required for thylakoid organization, optimal plastoquinone redox status, and state transitions in Arabidopsis thaliana (2013), J. Exp. Bot., 64, 3669-3679.
[Svarcova 2015] Svarcova, M.; Kratky, M.; Vinsova, J. Investigation of potential inhibitors of chorismate-utilizing enzymes (2015), Curr. Med. Chem., 22, 1383-1399 .
[Wang 2015] Wang, X.; Gao, J.; Zhu, Z.; Dong, X.; Wang, X.; Ren, G.; Zhou, X.; Kuai, B. TCP transcription factors are critical for the coordinated regulation of isochorismate synthase 1 expression in Arabidopsis thaliana (2015), Plant J., 82, 151-162 .